Bopindolol Mechanism of Action (PW126000)

Organism: Homo sapiens
Category: Drug Action

Description:
Bopindolol is a non-cardioselective beta blocker and the ester prodrug of pinolol. It can be administered orally, where it passes through hepatic portal circulation, and enters the bloodstream and travels to act on cardiomyocytes. In bronchial and vascular smooth muscle, bopindolol can compete with epinephrine for beta-2 adrenergic receptors. By competing with catecholamines for adrenergic receptors, it inhibits sympathetic stimulation of the heart. The reduction of neurotransmitters binding to beta receptor proteins in the heart inhibits adenylate cyclase type 1. Because adenylate cyclase type 1 typically activates cAMP synthesis, which in turn activates PKA production, which then activates SRC and nitric oxide synthase, its inhibition causes the inhibition of cAMP, PKA, SRC and nitric oxide synthase signaling. Following this chain of reactions, we see that the inhibition of nitric oxide synthase reduces nitric oxide production outside the cell which results in vasoconstriction. On a different end of this reaction chain, the inhibition of SRC in essence causes the activation of Caspase 3 and Caspase 9. This Caspase cascade leads to cell apoptosis. The net result of all these reactions is a decreased sympathetic effect on cardiac cells, causing the heart rate to slow and arterial blood pressure to lower; thus, bopindolol administration and binding reduces resting heart rate, cardiac output, afterload, blood pressure and orthostatic hypotension. By prolonging diastolic time, it can prevent re-infarction. One potentially less than desirable effect of non-selective beta blockers like bopindolol is the bronchoconstrictive effect exerted by antagonizing beta-2 adrenergic receptors in the lungs. Clinically, it is used to increase atrioventricular block to treat supraventricular dysrhythmias. Bopindolol also reduce sympathetic activity and is used to treat hypertension, angina, migraine headaches, and hypertrophic subaortic stenosis.

Proteins:
Tropomyosin alpha-1 chain (TPM1, P09493); Tropomyosin beta chain (TPM2, P07951); Beta-1 adrenergic receptor (ADRB1, P08588); Ryanodine receptor 2 (RYR2, Q92736); cAMP-dependent protein kinase type I-alpha regulatory subunit (PRKAR1A, P10644); Sodium/calcium exchanger 1 (SLC8A1, P32418); Sarcoplasmic/endoplasmic reticulum calcium ATPase 2 (ATP2A2, P16615); cAMP-dependent protein kinase catalytic subunit alpha (PRKACA, P17612)

Compounds and other labels in the diagram:
Activation; Adenosine diphosphate; Adenosine triphosphate; Bopindolol; Calcium; Epinephrine; Phosphate; Propranolol; Sodium; Troponin; Water

References:
PMID 11314603, PMID 1706984, PMID 6143566